AHCYL1-RRM1-RRM2B complex
Homo sapiens, CORUM

AHCYL1 forms a deoxyadenosine triphosphate (dATP)–dependent complex with ribonucleotide reductase (RRM1-RRM2B complex), which stabilizes dATP in the activity site of ribonucleotide reductase and thus inhibits the enzyme. AHCYL1 (IRBIT) controls the endogenous dNTP pool and is required for normal cell cycle progression. In the experiments, only RRM2B (p53R2), but not RRM2, formed a stable complex with RRM1.

Synonyms: IRBIT-RRM1-P53R2 complex
Functions: regulation of cell cycle phase transition
Cell line: HeLa cells
Purification: coimmunoprecipitation
Reference: PMID 25237103

Subunits (3):
- RRM2B (ribonucleotide reductase regulatory TP53 inducible subunit M2B): Ribonucleoside-diphosphate reductase subunit M2 B
- AHCYL1 (adenosylhomocysteinase like 1): S-adenosylhomocysteine hydrolase-like protein 1
- RRM1 (ribonucleotide reductase catalytic subunit M1): Ribonucleoside-diphosphate reductase large subunit
